Organism: Homo sapiens

Components:
1. EPOP (Elongin BC and Polycomb repressive complex 2-associated protein, UniProt A6NHQ4)
2. PHF1 (PHD finger protein 1, UniProt O43189)
3. EED (Polycomb protein EED, UniProt O75530)
4. SUZ12 (Polycomb protein SUZ12, UniProt Q15022)
5. RBBP7 (Histone-binding protein RBBP7, UniProt Q16576)
6. EZH1 (Histone-lysine N-methyltransferase EZH1, UniProt Q92800)

EC: 2.1.1.356
Rhea reactions: RHEA:60292
Evidence: biological system reconstruction evidence based on inference from background scientific knowledge used in manual assertion (ECO:0005547)
References: PMID 35800061, PMID 33514705

Complex: Polycomb repressive complex 2.1, EZH1-RBBP7-PCL1-EPOP variant
Complex Portal accession: CPX-2205
Also called: ESC/E(Z) complex; PRC2.1 complex

Histone-lysine N-methyltransferase which trimethylates Lys-10 (H3K9me3) and Lys-28 on histone H3 (H3K27me3) leading to transcriptional silencing of genes critical for development and stem cell differentiation. Also mediates mono and dimethylation of H3K27. PRC2 is preferably targeted to CpG islands in cells. EZH1-containing PRC2 displays a high binding affinity towards nucleosomes and exhibits chromatin compaction activity. EPOP acts as a bridge between the PRC2 complex and the elongin BC E3 ubiquitin ligase complexes. This interaction is required to fine-tune the transcriptional status of polycomb group target genes in embryonic stem cells by restricting excessive activity of the PRC2 complex.

Properties: The core of PRC2 is organized into an upper catalytic lobe comprised of EZH1/2, EED, and the C-terminus of SUZ12, and a lower regulatory lobe containing RBBP4/7 and the N-terminus of SUZ12.

Gene Ontology: negative regulation of transcription by RNA polymerase II (GO:0000122); nucleus (GO:0005634); heterochromatin formation (GO:0031507); ESC/E(Z) complex (GO:0035098); histone methyltransferase activity (H3-K27 specific) (GO:0046976)